Class: enzyme

Ligands:
- 7-hydroxystaurosporine (inhibitor, inhibition; pIC50 7.6; human; PMID 10786669)
- PCC0105003 (inhibitor, inhibition; pIC50 8.5; human; PMID 38112022)

Target: microtubule affinity regulating kinase 1
Family: MARK subfamily
Genes: human MARK1; mouse Mark1; rat Mark1